Na+/K+-ATPase pumping and signaling functions in cardiomyocytes (Liu et al., , ; Wu et al., )
Regulation of Cardiac Remodeling by Cardiac Na+/K+-ATPase Isoforms. Lijun Liu, et al. Front Physiol. 2016;7:382. PMC5016610, F1

Schematic diagram of Na+/K+-ATPase pumping and signaling functions in cardiomyocytes (Liu et al., , ; Wu et al., ). Inhibited pump alters local [Na+]i and induces myocytes contractility; Major effect of ouabain signaling is Src/Ras/ROS/ERK cascade in α1/ α3 neonatal cardiomyocytes; Major effect of ouabain signaling is PI3Kα /Akt pathway in α1/ α2 adult cardiomyocytes.
